Regulon: mini-ykkC regulon
Species: Azorhizobium caulinodans ORS 571
Database: RegPrecise 3
Biological process: Multidrug resistance
Regulator family: RF01068
Regulog: mini-ykkC - Rhizobiales
Regulator type: RNA regulatory element
Size: 4 genes in 1 operons
Method: comparative genomics reconstruction; positions are relative to the first gene's start codon

Regulated operons:
Operon amt1-amt2-ucaA-ucaB
  Element: GACCGGGACGACCCG... at -76 (score 36.4)
  amt1 (AZC_4400): Urea carboxylase-related aminomethyltransferase (EC 2.1.2.10)
  amt2 (AZC_4401): Urea carboxylase-related aminomethyltransferase (EC 2.1.2.10)
  ucaA (AZC_4402): Urea carboxylase (EC 6.3.4.6)
  ucaB (AZC_4403): Allophanate hydrolase (EC 3.5.1.54) # truncated
